Organism: Heliothis virescens (Tobacco budworm moth)

Sub-pathway: 5,6,7,8-tetrahydrofolate from 7,8-dihydrofolate
Step 1 of 1: Dihydrofolate reductase, gene DHFR, UniProt Q9U8B8, EC 1.5.1.3
  (6S)-5,6,7,8-tetrahydrofolate + NADP(+) = 7,8-dihydrofolate + NADPH + H(+) [RHEA:15009]
  Regulation: Activated by dithiothreitol and p-chloromercuribenzoate. Inhibited by trimethoprim, methotrexate, sodium tetrathionate and hydroxymercuribenzoate.

Pathway: tetrahydrofolate biosynthesis (cofactor biosynthesis) in Heliothis virescens (Tobacco budworm moth).
